beta-casein
KEGG ortholog K17107
Symbol: CSN2

[Pathways]
* map04900 (map04900)
* Prolactin signaling pathway (map04917)

[Functional classification]
* KEGG Orthology (KO) > Brite Hierarchies > Protein families: signaling and cellular processes > Exosome
* Exosome > Exosomal proteins > Exosomal proteins of breast milk

[Genes in model organisms]
* Homo sapiens (human): CSN2
* Mus musculus (house mouse): Csn2
* Rattus norvegicus (rat): Csn2

[References]
* Ginger MR and Grigor MR. Comparative aspects of milk caseins. Comp Biochem Physiol B Biochem Mol Biol 124:133-45 (1999) doi:10.1016/S0305-0491(99)00110-8
